Drug: Oxycodone terephthalate (USP)
KEGG drug D03783

## Properties
  Formula: (C18H21NO4)2. C8H6O4
  Exact mass: 796.3207
  Mol weight: 796.8581

## Efficacy
  Analgesic (narcotic), Opioid receptor agonist

## Targets
  OPRM1
  OPRK1
  OPRD1

## Pathways of the targets
  Neuroactive ligand-receptor interaction (hsa04080)

## Metabolism
  Enzyme: CYP3A4; CYP2D6

## Interactions
  Drug interaction

## Class
  Neuropsychiatric agent
  DG01564  Opioid receptor agonist
  Analgesic
  DG01984  Opioid analgesics
  Metabolizing enzyme substrate
  DG01644  CYP2D6 substrate
  DG01633  CYP3A/CYP3A4 substrate
  DG02913  CYP3A4 substrate

## Classification
  Anatomical Therapeutic Chemical (ATC) classification > N NERVOUS SYSTEM > N02 ANALGESICS > N02A OPIOIDS > N02AA Natural opium alkaloids > N02AA05 Oxycodone
  Drug groups > Neuropsychiatric agent > DG01564  Opioid receptor agonist > DG00813  Oxycodone
  Drug groups > Analgesic > DG01984  Opioid analgesics > DG00813  Oxycodone
  Drug groups > Metabolizing enzyme substrate > DG01644  CYP2D6 substrate > DG00813  Oxycodone
  Drug groups > Metabolizing enzyme substrate > DG01633  CYP3A/CYP3A4 substrate > DG02913  CYP3A4 substrate > DG00813  Oxycodone
  Target-based classification of drugs > G Protein-coupled receptors > Rhodopsin family > Opioid > OPRM1
  Target-based classification of drugs > G Protein-coupled receptors > Rhodopsin family > Opioid > OPRK1
  Target-based classification of drugs > G Protein-coupled receptors > Rhodopsin family > Opioid > OPRD1
  Drug metabolizing enzymes and transporters [br08309.html] > Drug metabolizing enzymes

## Comment
  Component of Percodan (TN)
  Opium alkaloid
  ATC code: N02AA05
  Chemical structure group: DG00813
  Product (DG00813): D05312<US> D00847<US> D05462<JP>

## Cross-references
  CAS: 64336-55-6
  PubChem: 47205890
  LigandBox: D03783
